Pathway figure: STAT3 signaling pathway can be targeted using various therapeutic agents
Paper: STAT3 Signaling Pathway in Health and Disease. Md Abdus Samad, et al. MedComm (2020). 2025 Apr;6(4). PMC11955304, F5
Possible Homo sapiens genes, matched automatically to the figure's text: SRC, STAT3, CPA1

Caption: The STAT3 signaling pathway can be targeted using various therapeutic agents. Monoclonal antibodies that inhibit IL‐6 include MEDI5117, clazakizumab, olokizumab, siltuximab, and sarilumab. Additionally, monoclonal antibodies such as sarilumab and tocilizumab block both classical and trans‐signaling pathways of IL‐6R. Olamkicept, a fusion protein of gp130 and Fc, selectively inhibits IL‐6 trans‐signaling while modulating classical signaling. Tyrosine kinase inhibitors, including tofacitinib, ruxolitinib, pacritinib, and AZD1480, are small molecules that target JAKs, preventing STAT3 phosphorylation. Other inhibitors, such as those targeting the Src homology 2 (SH2) domain—C188‐9, OPB‐51602, and OPB‐31121—disrupt STAT3 dimerization. AZD9150, an antisense oligonucleotide, binds to and degrades STAT3 mRNA, thereby reducing its expression. Additionally, cyclic STAT3 decoy, derived from the FOS target gene promoter, competitively inhibits STAT3 binding to genomic response elements in target gene promoter regions, thereby suppressing STAT3‐mediated transcription. Created with Biorender.com. SHP1, Src homology region 2 (SH2) domain‐containing phosphatase 1; PP2A, protein phosphatase 2A
